MNXR191250: D-galactosyl-N-acylsphingosine galactohydrolase

Reaction: N-Acylsphingosine (MNXM1105908) + D-galactose (MNXM1108176) = Galactosylceramide (MNXM1105960) + H2O (WATER)
Not balanced or not checked.
EC numbers: 3.2.1.46 (galactosylceramidase)

The same reaction in each source database:
- KEGG R03617 (D-galactosyl-N-acylsphingosine galactohydrolase): Galactosylceramide + H2O <=> D-Galactose + N-Acylsphingosine
